Genotype to phenotype: Diet-by-mitochondrial DNA haplotype interactions drive metabolic flexibility and organismal fitness
Genotype to phenotype: Diet-by-mitochondrial DNA haplotype interactions drive metabolic flexibility and organismal fitness. Wen C. Aw, et al. PLoS Genet. 2018 Nov;14(11):e1007735. PMC6219761, F13

The mitohormetic response, involving at least two separate pathways, enabled Dahomey to develop faster than Alstonville larvae. First, larvae with Dahomey mtDNA ate more, which caused third instar larvae to weigh more. Backup of sugars produced increased activity of the polyol pathway and increased N expression. Increased N expression blocked CrebB and fed back to increase food consumption. Second, pyruvate was metabolised to acetyl-CoA and exported from the mitochondrion for fatty acid synthesis and palmitic acid and stearic acid levels increased. The long-chain fatty acids were catabolised by β oxidation, resulting in the formation of NADH and FADH2. FADH2 shuttled electrons to the quinone pool and partially by-passed ETC complex I where the V161L mutation occurred. In contrast, Alstonville larvae upregulated glycogen metabolism and activity of the pentose phosphate pathway increased. Increased glycogen metabolism increased wandering, which diverted energy away from development. Increased insulin signalling decreased larval food consumption.
